SAHA Alleviates Diarrhea-Predominant Irritable Bowel Syndrome Through Regulation of the p-STAT3/SERT/5-HT Signaling Pathway
SAHA Alleviates Diarrhea-Predominant Irritable Bowel Syndrome Through Regulation of the p-STAT3/SERT/5-HT Signaling Pathway. Jian Shen, et al. J Inflamm Res. 2022;15:1745-1756. PMC8923685, F6

Schematic diagram of the mechanism by which SAHA affects the D-IBS via the STAT3/SERT/5-HT signaling axis. SAHA could promote the transcription of SERT by inhibiting STAT3 phosphorylation and the 5-HT signaling pathway, thereby repressing visceral sensitivity of D-IBS rats and consequently alleviating D-IBS.
